# GSTA4 (glutathione S-transferase alpha 4)

Organism: Homo sapiens
Source: PhosphoSitePlus regulatory sites

Modified sites with a known effect (2):
- S189 phosphorylation: QEYTVKLsNIPTIKR | domain GST_C_3 | function: molecular association, regulation; intracellular localization | protein binding: HSP70 (induced) | PMID 12646569
- T193 phosphorylation: VKLSNIPtIKRFLEP | domain GST_C_3 | function: molecular association, regulation; intracellular localization | protein binding: HSP70 (induced) | PMID 12646569

Protein type: EC 2.5.1.18; Other Amino Acids Metabolism - glutathione; Transferase; Xenobiotic Metabolism - drug metabolism - cytochrome P450; Xenobiotic Metabolism - metabolism by cytochrome P450
UniProt: O15217
